Pathway figure: Differential proteins in acute phase signaling pathway in DN summarized in this and previous studies
Paper: Differential urinary glycoproteome analysis of type 2 diabetic nephropathy using 2D-LC–MS/MS and iTRAQ quantification. Zhengguang Guo, et al. J Transl Med. 2015;13:371. PMC4660682, F10
Candidate Homo sapiens genes, from OCR of the figure and alias matching: FOS, AGT, APCS, F8, CS
